Penk
Organism: Mus musculus
Protein name: Proenkephalin-A

Receptors in cell-cell communication lists:
- Oprd1 (Delta-type opioid receptor): listed by Baccin 2020, Cain 2020, CellChatDB v2, ConnectomeDB2025, LIANA mouse consensus, NeuronChatDB, NicheNet v1, OmniPath ligrecextra, Skelly 2018; OPIOID signalling; secreted signaling; KEGG: mmu04080; Neuropeptide; inferred from the human pair; stimulation; secreted ligand; curators' verdict: not expressed; PMID 39009835, 9686407, 15082510
- Oprm1 (Mu-type opioid receptor): listed by Baccin 2020, Cain 2020, CellChatDB v2, ConnectomeDB2025, LIANA mouse consensus, NeuronChatDB, NicheNet v1, OmniPath ligrecextra, Skelly 2018; OPIOID signalling; secreted signaling; KEGG: mmu04080; Neuropeptide; inferred from the human pair; stimulation; secreted ligand; curators' verdict: not expressed; PMID 9689128, 9686407, 15082510
- Ogfr (Opioid growth factor receptor): listed by Baccin 2020, Cain 2020, ConnectomeDB2025, LIANA mouse consensus, NicheNet v1, OmniPath ligrecextra, Skelly 2018; inferred from the human pair; stimulation; secreted ligand; curators' verdict: correct; PMID 17332915, 16820893
- Oprk1 (Kappa-type opioid receptor): listed by Cain 2020, CellChatDB v2, ConnectomeDB2025, LIANA mouse consensus, NicheNet v1, OmniPath ligrecextra, Skelly 2018; OPIOID signalling; secreted signaling; KEGG: mmu04080; inferred from the human pair; stimulation; PMID 8624732, 32196115, 15082510
- Oprl1 (Nociceptin receptor): listed by CellChatDB v2, LIANA mouse consensus, NicheNet v1, OmniPath ligrecextra; OPIOID signalling; secreted signaling; KEGG: mmu04080; predicted; stimulation; PMID 15082510
- Adra2a (Alpha-2A adrenergic receptor): listed by LIANA mouse consensus, NicheNet v1, OmniPath ligrecextra; predicted; PMID 32196115
- Mrgprx1 (Mas-related G protein-coupled receptor member X1): listed by Baccin 2020, Cain 2020, OmniPath ligrecextra; stimulation; secreted ligand; curators' verdict: not expressed; PMID 15163697, 11850634, 23396314, 37591889
- Mtnr1a (Melatonin receptor type 1A): listed by LIANA mouse consensus, NicheNet v1, OmniPath ligrecextra; predicted; PMID 32196115
- Grm7 (Metabotropic glutamate receptor 7): listed by LIANA mouse consensus, NicheNet v1; predicted
- Mrgprb2 (Mas-related G protein-coupled receptor member B2): listed by LIANA mouse consensus, NicheNet v1
- A0A0R4J1Z0: listed by OmniPath ligrecextra; stimulation; PMID 15163697, 11850634, 23396314, 37591889
- A0A140T8U8: listed by OmniPath ligrecextra; stimulation; PMID 15163697, 11850634, 23396314, 37591889
- Ackr3 (Atypical chemokine receptor 3): listed by NicheNet v1; predicted
- Adora1 (Adenosine receptor A1): listed by NicheNet v1; predicted
- Adora3 (Adenosine receptor A3): listed by NicheNet v1; predicted
- Adra2b (Alpha-2B adrenergic receptor): listed by NicheNet v1; predicted
- Adra2c (Alpha-2C adrenergic receptor): listed by NicheNet v1; predicted
- Agtr2 (Type-2 angiotensin II receptor): listed by NicheNet v1; predicted
- Aplnr (Apelin receptor): listed by NicheNet v1; predicted
- Bdkrb1 (B1 bradykinin receptor): listed by NicheNet v1; predicted
- Bdkrb2 (B2 bradykinin receptor): listed by NicheNet v1; predicted
- C3ar1 (C3a anaphylatoxin chemotactic receptor): listed by NicheNet v1; predicted
- C5ar1 (C5a anaphylatoxin chemotactic receptor 1): listed by NicheNet v1; predicted
- Casr (Extracellular calcium-sensing receptor): listed by NicheNet v1; predicted
- Ccr1 (C-C chemokine receptor type 1): listed by NicheNet v1; predicted
- Ccr10 (C-C chemokine receptor type 10): listed by NicheNet v1; predicted
- Ccr2 (C-C chemokine receptor type 2): listed by NicheNet v1; predicted
- Ccr3 (Probable C-C chemokine receptor type 3): listed by NicheNet v1; predicted
- Ccr4 (C-C chemokine receptor type 4): listed by NicheNet v1; predicted
- Ccr5 (C-C chemokine receptor type 5): listed by NicheNet v1; predicted
- Ccr6 (C-C chemokine receptor type 6): listed by NicheNet v1; predicted
- Ccr7 (C-C chemokine receptor type 7): listed by NicheNet v1; predicted
- Ccr8 (C-C chemokine receptor type 8): listed by NicheNet v1; predicted
- Ccr9 (C-C chemokine receptor type 9): listed by NicheNet v1; predicted
- Chrm2 (Muscarinic acetylcholine receptor M2): listed by NicheNet v1; predicted
- Chrm4 (Muscarinic acetylcholine receptor M4): listed by NicheNet v1; predicted
- Cnr1 (Cannabinoid receptor 1): listed by NicheNet v1; predicted
- Cnr2 (Cannabinoid receptor 2): listed by NicheNet v1; predicted
- Cxcr1 (C-X-C chemokine receptor type 1): listed by NicheNet v1; predicted
- Cxcr2 (C-X-C chemokine receptor type 2): listed by NicheNet v1; predicted
- Cxcr3 (C-X-C chemokine receptor type 3): listed by NicheNet v1; predicted
- Cxcr4 (C-X-C chemokine receptor type 4): listed by NicheNet v1; predicted
- Cxcr5 (C-X-C chemokine receptor type 5): listed by NicheNet v1; predicted
- Cxcr6 (C-X-C chemokine receptor type 6): listed by NicheNet v1; predicted
- Drd2 (Dopamine receptor D2): listed by NicheNet v1; predicted
- Drd3 (Dopamine receptor D3): listed by NicheNet v1; predicted
- Drd4 (Dopamine receptor D4): listed by NicheNet v1; predicted
- E9QNZ7: listed by OmniPath ligrecextra; stimulation; PMID 15163697, 11850634, 23396314, 37591889
- Fpr1 (N-formyl peptide receptor 1): listed by NicheNet v1; predicted
- Fpr2 (Formyl peptide receptor 2): listed by NicheNet v1; predicted
- G3UW97: listed by OmniPath ligrecextra; stimulation; PMID 15163697, 11850634, 23396314, 37591889
- G5E8D5: listed by OmniPath ligrecextra; PMID 32196115
- Gabbr1 (Gamma-aminobutyric acid type B receptor subunit 1): listed by NicheNet v1; predicted
- Gabbr2 (Gamma-aminobutyric acid type B receptor subunit 2): listed by NicheNet v1; predicted
- Galr1 (Galanin receptor type 1): listed by NicheNet v1; predicted
- Galr2 (Galanin receptor type 2): listed by NicheNet v1; predicted
- Galr3 (Galanin receptor type 3): listed by NicheNet v1; predicted
- Ghsr (Growth hormone secretagogue receptor type 1): listed by OmniPath ligrecextra
- Gper1 (G protein-coupled estrogen receptor 1): listed by NicheNet v1; predicted
- Gpr17 (Uracil nucleotide/cysteinyl leukotriene receptor): listed by NicheNet v1; predicted
- Gpr18 (N-arachidonyl glycine receptor): listed by NicheNet v1; predicted
- Gpr55 (G protein-coupled receptor 55): listed by NicheNet v1; predicted
- Grm2 (Metabotropic glutamate receptor 2): listed by NicheNet v1; predicted
- Grm3 (Metabotropic glutamate receptor 3): listed by NicheNet v1; predicted
- Grm4 (Metabotropic glutamate receptor 4): listed by NicheNet v1; predicted
- Grm6 (Metabotropic glutamate receptor 6): listed by NicheNet v1; predicted
- Grm8 (Metabotropic glutamate receptor 8): listed by NicheNet v1; predicted
- H3BKL3: listed by OmniPath ligrecextra; stimulation; PMID 15163697, 11850634, 23396314, 37591889
- Hcar1 (Hydroxycarboxylic acid receptor 1): listed by NicheNet v1; predicted
- Hcar2 (Hydroxycarboxylic acid receptor 2): listed by NicheNet v1; predicted
- Hrh3 (Histamine H3 receptor): listed by NicheNet v1; predicted
- Hrh4 (Histamine H4 receptor): listed by NicheNet v1; predicted
- Htr1a (5-hydroxytryptamine receptor 1A): listed by NicheNet v1; predicted
- Htr1b (5-hydroxytryptamine receptor 1B): listed by NicheNet v1; predicted
- Htr1d (5-hydroxytryptamine receptor 1D): listed by NicheNet v1; predicted
- Htr1f (5-hydroxytryptamine receptor 1F): listed by NicheNet v1; predicted
- Htr5a (5-hydroxytryptamine receptor 5A): listed by NicheNet v1; predicted
- Lpar1 (Lysophosphatidic acid receptor 1): listed by NicheNet v1; predicted
- Lpar2 (Lysophosphatidic acid receptor 2): listed by NicheNet v1; predicted
- Lpar3 (Lysophosphatidic acid receptor 3): listed by NicheNet v1; predicted
- Lpar5 (Lysophosphatidic acid receptor 5): listed by NicheNet v1; predicted
- Mchr1 (Melanin-concentrating hormone receptor 1): listed by NicheNet v1; predicted
- Mrgpra4 (Mas-related G protein-coupled receptor member A4): listed by OmniPath ligrecextra; stimulation; PMID 15163697, 11850634, 23396314, 37591889
- Mrgpra6 (Mas-related G protein-coupled receptor member A6): listed by OmniPath ligrecextra; stimulation; PMID 15163697, 11850634, 23396314, 37591889
- Mrgpra9: listed by ConnectomeDB2025; inferred from the human pair; PMID 11850634, 15163697
- Mrgprx2 (Mas-related G protein-coupled receptor member X2): listed by OmniPath ligrecextra; stimulation; PMID 15163697, 11850634, 23396314, 37591889
- Mtnr1b (Melatonin receptor type 1B): listed by NicheNet v1; predicted
- Nmur1 (Neuromedin-U receptor 1): listed by NicheNet v1; predicted
- Nmur2 (Neuromedin-U receptor 2): listed by NicheNet v1; predicted
- Npbwr1 (Neuropeptides B/W receptor type 1): listed by NicheNet v1; predicted
- Npy1r (Neuropeptide Y receptor type 1): listed by NicheNet v1; predicted
- Npy2r (Neuropeptide Y receptor type 2): listed by NicheNet v1; predicted
- Npy4r (Neuropeptide Y receptor type 4): listed by NicheNet v1; predicted
- Npy5r (Neuropeptide Y receptor type 5): listed by NicheNet v1; predicted
- Oxgr1 (2-oxoglutarate receptor 1): listed by NicheNet v1; predicted
- P2ry12 (P2Y purinoceptor 12): listed by NicheNet v1; predicted
- P2ry13 (P2Y purinoceptor 13): listed by NicheNet v1; predicted
- P2ry14 (P2Y purinoceptor 14): listed by NicheNet v1; predicted
- P2ry4 (P2Y purinoceptor 4): listed by NicheNet v1; predicted
- Ptgdr2 (Prostaglandin D2 receptor 2): listed by NicheNet v1; predicted
- Ptger3 (Prostaglandin E2 receptor EP3 subtype): listed by NicheNet v1; predicted
- Rxfp3 (Relaxin-3 receptor 1): listed by NicheNet v1; predicted
- Rxfp4 (Relaxin-3 receptor 2): listed by NicheNet v1; predicted
- S1pr1 (Sphingosine 1-phosphate receptor 1): listed by NicheNet v1; predicted
- S1pr2 (Sphingosine 1-phosphate receptor 2): listed by NicheNet v1; predicted
- S1pr3 (Sphingosine 1-phosphate receptor 3): listed by NicheNet v1; predicted
- S1pr4 (Sphingosine 1-phosphate receptor 4): listed by NicheNet v1; predicted
- S1pr5 (Sphingosine 1-phosphate receptor 5): listed by NicheNet v1; predicted
- Sstr1 (Somatostatin receptor type 1): listed by NicheNet v1; predicted
- Sstr2 (Somatostatin receptor type 2): listed by NicheNet v1; predicted
- Sstr3 (Somatostatin receptor type 3): listed by NicheNet v1; predicted
- Sstr4 (Somatostatin receptor type 4): listed by NicheNet v1; predicted
- Sstr5 (Somatostatin receptor type 5): listed by NicheNet v1; predicted
- Sucnr1 (Succinate receptor 1): listed by NicheNet v1; predicted
- Tas2r108: listed by NicheNet v1; predicted
- Tas2r114 (Taste receptor type 2 member 114): listed by NicheNet v1; predicted
- Tas2r118: listed by NicheNet v1; predicted
- Tas2r119 (Taste receptor type 2 member 119): listed by NicheNet v1; predicted
- Tas2r120 (Taste receptor type 2 member 120): listed by NicheNet v1; predicted
- Tas2r121: listed by NicheNet v1; predicted
- Tas2r126: listed by NicheNet v1; predicted
- Tas2r130: listed by NicheNet v1; predicted
- Tas2r135 (Taste receptor type 2 member 135): listed by NicheNet v1; predicted
- Tas2r136 (Taste receptor type 2 member 136): listed by NicheNet v1; predicted
- Tas2r137: listed by NicheNet v1; predicted
- Tas2r138: listed by NicheNet v1; predicted
- Tas2r139: listed by NicheNet v1; predicted
- Tas2r140 (Taste receptor type 2 member 140): listed by NicheNet v1; predicted
- Tas2r144: listed by NicheNet v1; predicted